Organism: Gallus gallus

Receptors in cell-cell communication lists:
1. EPHA1: listed by ConnectomeDB2025; inferred from the human pair; PMID 22568954
2. EPHA10: listed by ConnectomeDB2025; inferred from the human pair; PMID 15777695
3. EPHA2: listed by ConnectomeDB2025; inferred from the human pair; PMID 15777695, 22568954, 8755474
4. EPHA3 (Ephrin type-A receptor 3): listed by ConnectomeDB2025; PMID 22568954, 9751130
5. EPHA4 (Ephrin type-A receptor 4): listed by ConnectomeDB2025; inferred from the human pair; PMID 22568954
6. EPHA5 (Ephrin type-A receptor 5): listed by ConnectomeDB2025; inferred from the human pair; PMID 10531456, 22568954
7. EPHA6: listed by ConnectomeDB2025; inferred from the human pair; PMID 22568954
8. EPHA7 (Ephrin type-A receptor 7): listed by ConnectomeDB2025; inferred from the human pair; PMID 10366629, 22568954
9. EPHA8: listed by ConnectomeDB2025; inferred from the human pair; PMID 22568954
10. EPHB2 (Ephrin type-B receptor 2): listed by ConnectomeDB2025; inferred from the human pair; PMID 22568954

Ligand: EFNA2
Protein name: Ephrin-A2